Organism: Neospora caninum Liverpool
Source: Library of Apicomplexan Metabolic Pathways (LAMP)

Enzymes:
- 1-deoxy-D-xylulose-5-phosphate reductoisomerase; EC Number: 1.1.1.267; Gene id: NCLIV_051900
- 4-hydroxy-3-methylbut-2-enyl diphosphate reductase; EC Number: 1.17.1.2; Gene id: NCLIV_045740
- 4-hydroxy-3-methylbut-2-en-1-yl diphosphate synthase; EC Number: 1.17.7.1; Gene id: NCLIV_025400
- Ferredoxine reductase; EC Number: 1.18.1.2; Gene id: NCLIV_009490
- 1-deoxy-D-xylulose 5-phosphate synthase; EC Number: 2.2.1.7; Gene id: NCLIV_003330
- 4-(cytidine 5'-diphospho)-2-C-methyl-D-erythritol kinase; EC Number: 2.7.1.148; Gene id: NCLIV_044740
- Pyruvate kinase; EC Number: 2.7.1.40; Gene id: NCLIV_009420
- 2-C-methyl-D-erythritol 4-phosphate cytidylyltransferase; EC Number: 2.7.7.60; Gene id: NCLIV_044490
- 2-C-methyl-D-erythritol 2,4-cyclodiphosphate synthase; EC Number: 4.6.1.12; Gene id: NCLIV_029230
- Triose phosphate isomerase; EC Number: 5.3.1.1; Gene id: NCLIV_033270
- Triose phosphate transporter; PEP/Pi translocator; EC Number: none; Gene id: NCLIV_026210
- Ferredoxin; EC Number: none; Gene id: NCLIV_052080

The pathway described above is: Isoprenoids metabolism

Isoprenes are the 5-C functional units (monomer) of a variety of naturally occurring compounds termed as terpenoids or isoprenoids. Terpenoids are used as precursors for production of sterols and steroids in animals. Some proteins have terpenoid moieties attached to them in order to boost their attachment to membranes.
There are two different metabolic pathways exist in various organisms for the synthesis of isoprene units isopentenyl diphosphate and its isomer dimethylallyl diphosphate. They are mevalonate pathway and non-mevalonate (DOXP/MEP) pathway. The mevalonate pathway utilises acetyl-CoA as substrate and produces HMG-CoA and mevalonate as intermediates in the pathway. This pathway takes place in animals, plants and yeast. The non-mevalonate pathway utilises glyceraldehydes-3-phosphate and pyruvate as substrates. In addition to possessing mevalonate pathway, plants also possess chloroplast based non-mevalonate pathway.
The mevalonate pathway is experimentally proven to be absent in Plasmodium falciparum. In addition, the experiments with DOXP-dependent non-mevalonate pathway inhibitors such as fosmidomycin demonstrated the presence of this non-mevalonate pathway. This pathway has also been validated as an effective drug target. As in plants, this pathway also localises to the plastid, apicoplast [1]. The genes for the enzymes of mevalonate pathway are also absent in the genome, whereas the enzymes of non-mevalonate pathway are present and metabolic pathway was reconstructed in MPMP (isoprenoids metabolism).
The Coccidians, Toxoplasma gondii and Neospora caninum also possess the genes for non-mevalonate pathway enzymes. The enzymes of mevalonate pathway are absent in T. gondii and N. caninum. Most of the proteins of this pathway are either validated or predicted to be localised to apicoplast in T. gondii. Although, the enzymes of the pathway are present, the experimental studies with fosmidomycin showed absence of any effect in the growth of T. gondii and Eimeria tenella questioning the role of this pathway in viability of these Coccidian parasites [2, 3]. Nair et al then demonstrated that this resistance to fosmidomycin is governed by uptake into the cell by carrying out heterologous expression of bacterial transporter in T. gondii. They also suggested that some hypothetical transporter must import fosmidomycin into the cell in P. falciparum [4].

Sources and fates of metabolites:
- substrate Phosphoenolpyruvate, from Glycolysis
- product Isopentenyl-PP, used in Terpenoid metabolism, N-glycan biosynthesis
- substrate Glycerone-P, from Glycolysis
- product Dimethylallyl-PP, used in Terpenoid metabolism
